RHEA:44320: 1-decanoylglycerol + H2O = decanoate + glycerol + H(+)

Left side:
- 1-decanoylglycerol [1-monodecanoylglycerol]: CHEBI:75547; formula C13H26O4, charge 0; SMILES CCCCCCCCCC(=O)OCC(O)CO
- H2O [water]: CHEBI:15377; formula H2O, charge 0; SMILES O
Right side:
- decanoate: CHEBI:27689; formula C10H19O2, charge -1; SMILES CCCCCCCCCC(=O)[O-]
- glycerol: CHEBI:17754; formula C3H8O3, charge 0; SMILES OCC(O)CO
- H(+) [hydron]: CHEBI:15378; formula H, charge 1; SMILES [H+]
Reaction SMILES (left to right): CCCCCCCCCC(=O)OCC(O)CO.[H]O[H]>>CCCCCCCCCC(=O)[O-].OCC(O)CO.[H+]
Status: approved, chemically balanced.
Gene Ontology function: GO:0047372 monoacylglycerol lipase activity
Specific form of: a 1-acylglycerol + H2O = glycerol + a fatty acid + H(+) (RHEA:34019)

Enzymes curated in Swiss-Prot (18 proteins, 10 organisms):
- Homo sapiens (Human): ABHD12, Lysophosphatidylserine lipase ABHD12 (Q8N2K0; physiological direction left-to-right; experimental; PMID:22969151); MGLL, Monoglyceride lipase (Q99685; physiological direction left-to-right; experimental; PMID:22969151, PMID:24368842); ABHD6, Monoacylglycerol lipase ABHD6 (Q9BV23; physiological direction left-to-right; experimental; PMID:22969151)
- Mycobacterium tuberculosis (strain ATCC 25618 / H37Rv): Rv0183, Monoacylglycerol lipase (O07427; physiological direction left-to-right; experimental; PMID:17784850)
- Bos taurus (Bovine): ABHD12, Lysophosphatidylserine lipase ABHD12 (Q08DW9; by similarity); ABHD6, Monoacylglycerol lipase ABHD6 (Q1LZ86; physiological direction left-to-right; by similarity)
- Danio rerio (Zebrafish) (Brachydanio rerio): abhd12, Lysophosphatidylserine lipase ABHD12 (Q08C93; by similarity)
- Gallus gallus (Chicken): ABHD12, Lysophosphatidylserine lipase ABHD12 (Q5ZIN0; by similarity)
- Macaca fascicularis (Crab-eating macaque) (Cynomolgus monkey): ABHD12, Lysophosphatidylserine lipase ABHD12 (Q4R766; by similarity)
- Mus musculus (Mouse): Mgll, Monoglyceride lipase (O35678; physiological direction left-to-right; by similarity); Abhd6, Monoacylglycerol lipase ABHD6 (Q8R2Y0; physiological direction left-to-right; by similarity); Abhd12, Lysophosphatidylserine lipase ABHD12 (Q99LR1; by similarity)
- Rattus norvegicus (Rat): Abhd6, Monoacylglycerol lipase ABHD6 (Q5XI64; physiological direction left-to-right; by similarity); Abhd12, Lysophosphatidylserine lipase ABHD12 (Q6AYT7; by similarity); Mgll, Monoglyceride lipase (Q8R431; by similarity)
- Xenopus laevis (African clawed frog): abhd6-a, Monoacylglycerol lipase abhd6-A (Q6GLL2; physiological direction left-to-right; by similarity); abhd6-b, Monoacylglycerol lipase abhd6-B (Q7SY73; physiological direction left-to-right; by similarity)
- Xenopus tropicalis (Western clawed frog) (Silurana tropicalis): abhd12, Lysophosphatidylserine lipase ABHD12 (B4F753; by similarity)

Literature: PMID:30237167, PMID:24368842, PMID:22969151, PMID:17784850
